Pathway: AMP biosynthesis via de novo pathway
Organism: Bacillus pumilus (strain SAFR-032)

Class: Purine metabolism

Sub-pathway: AMP from IMP
Step 1 of 2: Adenylosuccinate synthetase, gene purA (BPUM_3693), UniProt A8FJC0, EC 6.3.4.4
  IMP + L-aspartate + GTP = N(6)-(1,2-dicarboxyethyl)-AMP + GDP + phosphate + 2 H(+) [RHEA:15753]
  Cofactors: Mg(2+)
  Location: Cytoplasm
  Evidence for the pathway: by sequence model
